FARP2-NRP1-PlexinA1 complex

Organism: Homo sapiens

Subunits
FERM, RhoGEF and pleckstrin domain-containing protein 2 (FARP2, UniProt O94887). Rho-guanine nucleotide exchange factor that activates RAC1. Plays a role in the response to class 3 semaphorins and remodeling of the actin cytoskeleton
Neuropilin-1 (NRP1, UniProt O14786). The membrane-bound isoform 1 is a receptor involved in the development of the cardiovascular system, in angiogenesis, in the formation of certain neuronal circuits and in organogenesis outside the nervous system. It mediates the chemorepulsant activity of semaphorins. It binds to semaphorin 3A, The PLGF-2 isoform of PGF, The VEGF-165 isoform of VEGF and VEGF-B. Coexpression with KDR results in increased VEGF-165 binding to KDR as well as increased chemotaxis. It may regulate VEGF-induced angiogenesis.
Plexin-A1 (PLXNA1, UniProt Q9UIW2). Coreceptor for SEMA3A, SEMA3C, SEMA3F and SEMA6D. Necessary for signaling by class 3 semaphorins and subsequent remodeling of the cytoskeleton. Plays a role in axon guidance, invasive growth and cell migration. Class 3 semaphorins bind to a complex composed of a neuropilin and a plexin. The plexin modulates the affinity of the complex for specific semaphorins, and its cytoplasmic domain is required for the activation of down-stream signaling events in the cytoplasm (By similarity).